Enzyme: galactosamine-1-phosphate N-acetyltransferase
EC 2.3.1.276
Class: Transferases > Acyltransferases > Transferring groups other than aminoacyl groups
Systematic name: acetyl-CoA:alpha-D-galactosamine-1-phosphate N-acetyltransferase
Also called: ST0452 (locus name)

[Reaction]
- acetyl-CoA + alpha-D-galactosamine 1-phosphate = CoA + N-acetyl-alpha-D-galactosamine 1-phosphate

[Reactions in KEGG]
- Acetyl-CoA + alpha-D-Galactosamine 1-phosphate <=> CoA + N-Acetyl-alpha-D-galactosamine 1-phosphate (R12242)

[Substrates]
- acetyl-CoA; alpha-D-galactosamine 1-phosphate

[Products]
- CoA; N-acetyl-alpha-D-galactosamine 1-phosphate

[Pathways]
- Amino sugar and nucleotide sugar metabolism (map00520)
- Metabolic pathways (map01100)

[Comment]
- The enzyme, characterized from the archaeon Sulfolobus tokodaii, is also active toward alpha-D-glucosamine 1-phosphate (cf. EC 2.3.1.157, glucosamine-1-phosphate N-acetyltransferase). In addition, that enzyme contains a second domain that catalyses the activities of EC 2.7.7.23, UDP-N-acetylglucosamine diphosphorylase, EC 2.7.7.24, glucose-1-phosphate thymidylyltransferase, and EC 2.7.7.83, UDP-N-acetylgalactosamine diphosphorylase.

[Orthologs]
- UDP-N-acetylglucosamine diphosphorylase / glucose-1-phosphate thymidylyltransferase / UDP-N-acetylgalactosamine diphosphorylase / glucosamine-1-phosphate N-acetyltransferase / galactosamine-1-phosphate N-acetyltransferase (K23144)

[History]
- EC 2.3.1.276 created 2018

[References]
- Zhang Z et al. Identification of an extremely thermostable enzyme with dual sugar-1-phosphate nucleotidylyltransferase activities from an acidothermophilic archaeon, Sulfolobus tokodaii strain 7. J Biol Chem 280:9698-705 (2005) PMID:15598657
- Zhang Z et al. Identification of novel acetyltransferase activity on the thermostable protein ST0452 from Sulfolobus tokodaii strain 7. J Bacteriol 192:3287-93 (2010) PMID:20400541
- Dadashipour M et al. Identification of a Direct Biosynthetic Pathway for UDP-N-Acetylgalactosamine from Glucosamine-6-Phosphate in Thermophilic Crenarchaeon Sulfolobus tokodaii. J Bacteriol 200:e00048-18 (2018) PMID:29507091
